Organism: Saccharomyces cerevisiae S288C
EC: 2.4.1.198
Location: Endoplasmic reticulum membrane; Single-pass membrane protein (Potential)
General function: Involved in biosynthetic process
Specific function: Catalytic subunit in the complex catalyzing the transfer of N-acetylglucosamine from UDP-N-acetylglucosamine to phosphatidylinositol, the first step of GPI biosynthesis

Pathways:
Glycosylphosphatidylinositol(GPI)-anchor biosynthesis (ec00563)

Metabolites:
1-Phosphatidyl-D-myo-inositol; Uridine diphosphate-N-acetylglucosamine; Uridine 5'-diphosphate

Gene Ontology:
Process: protein modification process; biosynthetic process; protein amino acid lipidation; GPI anchor biosynthetic process; metabolic process; macromolecule metabolic process; macromolecule modification

References:
PMID 1660567, PMID 9169875, PMID 7737116, PMID 7768896, PMID 10970797, PMID 10734188, PMID 14622279, PMID 14562106, PMID 15163411

Protein: Phosphatidylinositol N-acetylglucosaminyltransferase GPI3 subunit (SPT14, YPL175W, UniProt P32363); also called GlcNAc-PI synthesis protein